N-acyl-sn-glycero-3-phosphoethanolamine + H2O = an N-acylethanolamine + sn-glycerol 3-phosphate + H(+)
Rhea reaction RHEA:53160

Participants:
- N-acyl-sn-glycero-3-phosphoethanolamine [N-acyl-sn-glycero-3-phosphoethanolamine(1−)]: CHEBI:85225; formula C6H12NO7PR, charge -1; SMILES *C(=O)NCCOP(=O)([O-])OC[C@H](O)CO
- H2O [water]: CHEBI:15377; formula H2O, charge 0; SMILES O
- an N-acylethanolamine [N-acylethanolamine]: CHEBI:52640; formula C3H6NO2R, charge 0; SMILES *C(=O)NCCO
- sn-glycerol 3-phosphate [sn-glycerol 3-phosphate(2−)]: CHEBI:57597; formula C3H7O6P, charge -2; SMILES O=P([O-])([O-])OC[C@H](O)CO
- H(+) [hydron]: CHEBI:15378; formula H, charge 1; SMILES [H+]
Reaction SMILES (left to right): *C(=O)NCCOP(=O)([O-])OC[C@H](O)CO.[H]O[H]>>*C(=O)NCCO.O=P([O-])([O-])OC[C@H](O)CO.[H+]
Status: approved, chemically balanced.
General form of 1 reaction(s):
- N-hexadecanoyl-sn-glycero-3-phosphoethanolamine + H2O = N-hexadecanoylethanolamine + sn-glycerol 3-phosphate + H(+) (RHEA:45436)

Literature: PMID:25596343
